MNXR203202: reaction in the MetaNetX namespace

Reaction: 1'-[1,2-diacyl-sn-glycero-3-phospho]-3'-[2-acyl-sn-glycero-3-phospho]-glycerol (MNXM101299) + a 1,2-diacyl-sn-glycero-3-phosphocholine (MNXM1364390) = a 1-acyl-sn-glycero-3-phosphocholine (MNXM1108002) + a cardiolipin (MNXM731149)
Not balanced or not checked.
Compounds:
- 1'-[1,2-diacyl-sn-glycero-3-phospho]-3'-[2-acyl-sn-glycero-3-phospho]-glycerol (MNXM101299; chebi:65092), C12H17O16P2*3, charge -2, SMILES [*]C(=O)OC[C@H](COP(=O)([O-])OCC(O)COP(=O)([O-])OC[C@@H](CO)OC([*])=O)OC([*])=O
- a 1,2-diacyl-sn-glycero-3-phosphocholine (MNXM1364390; chebi:57643), C10H18NO8P*2, charge 0, SMILES [*]C(=O)OC[C@H](COP(=O)([O-])OCC[N+](C)(C)C)OC([*])=O
- a 1-acyl-sn-glycero-3-phosphocholine (MNXM1108002; chebi:58168), C9H19NO7P*, charge 0, SMILES [*]C(=O)OC[C@@H](O)COP(=O)([O-])OCC[N+](C)(C)C
- a cardiolipin (MNXM731149; chebi:62237), C13H16O17P2*4, charge -2, SMILES [*]C(=O)OC[C@H](COP(=O)([O-])OCC(O)COP(=O)([O-])OC[C@@H](COC([*])=O)OC([*])=O)OC([*])=O

The same reaction in each source database:
- Rhea 80535: 1'-[1,2-diacyl-sn-glycero-3-phospho]-3'-[2-acyl-sn-glycero-3-phospho]-glycerol + a 1,2-diacyl-sn-glycero-3-phosphocholine = a cardiolipin + a 1-acyl-sn-glycero-3-phosphocholine
